Possible Homo sapiens genes, matched automatically to the figure's text: AHR, DES, SMS, CERK
Possible Mus musculus genes, matched automatically to the figure's text: ci, Ahr, Des, Spt, Sms, Cerk

Caption: Metabolic pathways for ceramide synthesis are composed of the de novo pathway, the sMase pathway, and the salvage pathway. Red and blue colors represent the genes or the metabolites upregulated and downregulated following TCDF treatment compared with the vehicle group. Black indicates no significant change or was not measured in this study. Cer, Ceramide; PE-Cer, Ceramide phosphoethanolamines; SPT, Serine Palmitoyltransferase; CerS, ceramide synthases; Des, dihydroceramide desaturases; CerK, ceramide kinase; N-SMase, Neutral Sphingomyelin phosphodiesterase; A-SMase, acid Sphingomyelin phosphodiesterase; Sms, Spermine synthase; CDase, neutral ceramidase; A-CDase, acid ceramidase; GCS, glucosylceramide synthase. Created with BioRender.com.
Paper: The Aryl Hydrocarbon Receptor Activates Ceramide Biosynthesis in Mice Contributing to Hepatic Lipogenesis. Qing Liu, et al. Toxicology. ;458:152831-152831. PMC8327397, F6
Pathway figure: Sphingolipid metabolism and the enzymes directly participating in the ceramide synthesis pathway
